Pathway figure: Genetic aberrations in DNA repair pathways: a cornerstone of precision oncology in prostate cancer
Paper: Genetic aberrations in DNA repair pathways: a cornerstone of precision oncology in prostate cancer. Rebeca Lozano, et al. Br J Cancer. 2021 Feb 2;124(3):552-563. PMC7851123, F1
Candidate Homo sapiens genes, from OCR of the figure and alias matching: ATM, ATR, AIR, FANCD2, MHS2, FANCI, XRCC1, MLH1, PMS2, BLM, PALB2, ERCC1, RAD51

Caption: a DNA damage response is coordinated by different proteins which functions may be categorised in a simplified way as DNA damage sensors, transducers and effectors. DNA damage can be detected by γ-H2AX and MRN complex (sensors), which activate ATM and ATR. ATM and ATR are key signal transducers of downstream DDR pathways. They activate cell-cycle regulators CHK1 and CHK2 (encoded by CHEK1 and CHEK2, respectively), which in turn signal downstream checkpoints that finally induce the activation of p53. This tumour suppressor determines if the cell initiates cell cycle, DNA repair mechanisms or undergoes apoptosis, depending on the DNA damage and/or DNA repair efficacy. b DNA-damaging agents may cause a range of different DNA lesions, which are repaired by a specific mechanism. ATR, ATM and CHK1/2 are kinases involved in the response to several types of DNA damage. Therefore, the inhibition of these kinases may be effective in certain tumours with DDR alterations or increase the activity or other agents causing DNA damage (i.e. platin salts). Similarly, DNA-PKc is a kinase involved in the NHEJ pathway, which inhibition by targeted drugs is also being tested in multiple tumours including prostate cancer. Platin salts (i.e. cisplatin or carboplatin) induce intra- and interstrand DNA crosslinks. These alterations require the coordinated action of HR, NHEJ and NER pathways to be repaired. When the function of genes involved in DNA repair pathway are altered (either in the somatic or in the germline), the cytotoxic effect of platinum chemotherapy could not be repaired, resulting in apoptotic cell death. PARP inhibitors interact with PARP, inhibiting its function. This result in the accumulation of single-strand breaks, which in turn leads to double-strand breaks (DSBs) formation. “Normal” cells have the ability to repair DSBs; however, these cannot be repaired in the presence of alterations in the function of genes involved in HR pathway (BRCA1/2, PALB2, FA family) (synthetic lethality). MMR deficiency leads to the accumulation of somatic mutations, and hence, more potential neoantigens. Higher somatic mutations and neoantigens have been correlated with better responses to immunotherapy.
